Regulator: TSPYL1 (TSPY like 1)
Species: Homo sapiens
Database: CollecTRI2
Regulator class: candidate transcription cofactor
Content: signed links from curated resources and from text mining of abstracts (ExTRI2); counts in brackets are statements of an increase or a decrease

Repressed targets (3):
- CYP1B1 (cytochrome P450 family 1 subfamily B member 1): ExTRI2; PMID 36518674
- CYP2C19 (cytochrome P450 family 2 subfamily C member 19): ExTRI2; PMID 31628858
- CYP3A4 (cytochrome P450 family 3 subfamily A member 4): ExTRI2; PMID 29027195

Targets with no sign in the literature, given a negative sign by the database's default rules (2):
- CYP17A1 (cytochrome P450 family 17 subfamily A member 1): ExTRI2; PMID 29027195
- CYP7A1 (cytochrome P450 family 7 subfamily A member 1): ExTRI2; PMID 36518674
